sepantronium
Homo sapiens, Comparative Toxicogenomics Database, MeSH C523798

Sepantronium results in decreased expression of protein:
- BIRC5, ELAVL1, MCL1, SQSTM1 (PMID 31837377)
- EHMT1, EHMT2, POU5F1 (PMID 28787001)

Sepantronium results in increased cleavage of protein:
- CASP3, CASP9, PARP1 (PMID 31837377)

Sepantronium results in decreased phosphorylation of protein:
- MAPK1, MAPK3 (PMID 31837377)
- EGFR (PMID 28787001)

Sepantronium results in increased expression of protein:
- BECN1 (PMID 31837377)

Sepantronium results in decreased expression of mRNA:
- BIRC5 (PMID 23918355)

Sepantronium results in increased lipidation of protein:
- MAP1LC3B (PMID 31837377)

Interactions in context:
- ABCB1 protein results in decreased susceptibility to sepantronium (PMID 32497533)
- 3-methyladenine inhibits the reaction [sepantronium results in decreased expression of BIRC5 protein] (PMID 31837377)
- 4-(4-fluorophenyl)-2-(4-hydroxyphenyl)-5-(4-pyridyl)imidazole inhibits the reaction [sepantronium results in decreased expression of and results in decreased stability of BIRC5 mRNA] (PMID 31837377)
- 4-(4-fluorophenyl)-2-(4-hydroxyphenyl)-5-(4-pyridyl)imidazole inhibits the reaction [sepantronium results in decreased expression of BIRC5 protein] (PMID 31837377)
- Acetylcysteine inhibits the reaction [sepantronium results in decreased expression of BIRC5 protein] (PMID 31837377)
- [Arsenic Trioxide co-treated with sepantronium] results in decreased expression of BIRC5 protein (PMID 32305283)
- BIRC5 protein inhibits the reaction [sepantronium results in decreased expression of MCL1 protein] (PMID 31837377)
- ELAVL1 protein inhibits the reaction [sepantronium results in decreased expression of BIRC5 mRNA] (PMID 31837377)
- ELAVL1 protein inhibits the reaction [sepantronium results in decreased expression of BIRC5 protein] (PMID 31837377)
- MCL1 protein inhibits the reaction [sepantronium results in decreased expression of BIRC5 protein] (PMID 31837377)
- [N-(4-(2-amino-3-chloropyridin-4-yloxy)-3-fluorophenyl)-4-ethoxy-1-(4-fluorophenyl)-2-oxo-1,2-dihydropyridine-3-carboxamide results in increased expression of BIRC5 protein] which affects the susceptibility to sepantronium (PMID 24444656)
- [sepantronium co-treated with venetoclax] results in decreased expression of BIRC5 protein (PMID 31837377)
- sepantronium results in decreased expression of and results in decreased stability of BIRC5 mRNA (PMID 31837377)
- sepantronium promotes the reaction [PI-3065 results in increased cleavage of CASP3 protein] (PMID 36623716)
- [venetoclax co-treated with sepantronium] results in increased cleavage of CASP3 protein (PMID 31837377)
- [venetoclax co-treated with sepantronium] results in increased cleavage of CASP9 protein (PMID 31837377)
- EGF protein inhibits the reaction [sepantronium results in decreased expression of EHMT1 protein] (PMID 28787001)
- EGF protein inhibits the reaction [sepantronium results in decreased expression of EHMT2 protein] (PMID 28787001)
- EGF protein inhibits the reaction [sepantronium results in decreased phosphorylation of EGFR protein] (PMID 28787001)
- 3-methyladenine inhibits the reaction [sepantronium results in decreased expression of and results in decreased stability of ELAVL1 mRNA] (PMID 31837377)
- 3-methyladenine inhibits the reaction [sepantronium results in decreased expression of ELAVL1 protein] (PMID 31837377)
- 4-(4-fluorophenyl)-2-(4-hydroxyphenyl)-5-(4-pyridyl)imidazole inhibits the reaction [sepantronium results in decreased expression of and results in decreased stability of ELAVL1 mRNA] (PMID 31837377)
- 4-(4-fluorophenyl)-2-(4-hydroxyphenyl)-5-(4-pyridyl)imidazole inhibits the reaction [sepantronium results in decreased expression of ELAVL1 protein] (PMID 31837377)
- ELAVL1 protein inhibits the reaction [sepantronium results in decreased expression of MCL1 mRNA] (PMID 31837377)
- ELAVL1 protein inhibits the reaction [sepantronium results in decreased expression of MCL1 protein] (PMID 31837377)
- sepantronium results in decreased expression of and results in decreased stability of ELAVL1 mRNA (PMID 31837377)
- 3-methyladenine inhibits the reaction [sepantronium results in increased lipidation of MAP1LC3B protein] (PMID 31837377)
- Chloroquine promotes the reaction [sepantronium results in increased lipidation of MAP1LC3B protein] (PMID 31837377)
- 4-(4-fluorophenyl)-2-(4-hydroxyphenyl)-5-(4-pyridyl)imidazole inhibits the reaction [sepantronium results in decreased phosphorylation of MAPK1 protein] (PMID 31837377)
- Acetylcysteine inhibits the reaction [sepantronium results in decreased phosphorylation of MAPK1 protein] (PMID 31837377)
- 4-(4-fluorophenyl)-2-(4-hydroxyphenyl)-5-(4-pyridyl)imidazole inhibits the reaction [sepantronium results in decreased phosphorylation of MAPK3 protein] (PMID 31837377)
- Acetylcysteine inhibits the reaction [sepantronium results in decreased phosphorylation of MAPK3 protein] (PMID 31837377)
- 3-methyladenine inhibits the reaction [sepantronium results in decreased expression of MCL1 protein] (PMID 31837377)
- 4-(4-fluorophenyl)-2-(4-hydroxyphenyl)-5-(4-pyridyl)imidazole inhibits the reaction [sepantronium results in decreased expression of and results in decreased stability of MCL1 mRNA] (PMID 31837377)
- 4-(4-fluorophenyl)-2-(4-hydroxyphenyl)-5-(4-pyridyl)imidazole inhibits the reaction [sepantronium results in decreased expression of MCL1 protein] (PMID 31837377)
- Acetylcysteine inhibits the reaction [sepantronium results in decreased expression of MCL1 protein] (PMID 31837377)
- [Arsenic Trioxide co-treated with sepantronium] results in decreased expression of MCL1 protein (PMID 32305283)
- [sepantronium co-treated with venetoclax] results in decreased expression of MCL1 protein (PMID 31837377)
- sepantronium results in decreased expression of and results in decreased stability of MCL1 mRNA (PMID 31837377)
- sepantronium promotes the reaction [PI-3065 results in increased cleavage of PARP1 protein] (PMID 36623716)
- [venetoclax co-treated with sepantronium] results in increased cleavage of PARP1 protein (PMID 31837377)
- 3-methyladenine inhibits the reaction [sepantronium results in decreased expression of SQSTM1 protein] (PMID 31837377)
- 4-(4-fluorophenyl)-2-(4-hydroxyphenyl)-5-(4-pyridyl)imidazole inhibits the reaction [sepantronium results in decreased expression of SQSTM1 protein] (PMID 31837377)
- Chloroquine inhibits the reaction [sepantronium results in decreased expression of SQSTM1 protein] (PMID 31837377)

Effects on cell and tissue processes:
- 3-methyladenine promotes the reaction [sepantronium results in increased apoptotic process], in K562 Cells (PMID 31837377)
- Arsenic Trioxide promotes the reaction [sepantronium results in increased apoptotic process], in K562 Cells (PMID 32305283)
- sepantronium promotes the reaction [Arsenic Trioxide results in increased apoptotic process], in K562 Cells (PMID 32305283)
- sepantronium promotes the reaction [Disulfiram results in increased apoptotic process], in MCF-7 Cells (PMID 34182011)
- sepantronium promotes the reaction [PI-3065 results in increased apoptotic process], in Hepatocytes, Cell Line, Tumor (PMID 36623716)
- sepantronium promotes the reaction [venetoclax results in increased apoptotic process], in K562 Cells (PMID 31837377)
- sepantronium results in decreased apoptotic process, in Bone Marrow, Cell Line, Tumor (PMID 31837377)
- sepantronium results in increased apoptotic process, in K562 Cells (PMID 31837377, 32305283)
- venetoclax promotes the reaction [sepantronium results in increased apoptotic process], in K562 Cells (PMID 31837377)
- Chloroquine promotes the reaction [sepantronium results in increased autolysosome], in K562 Cells (PMID 31837377)
- sepantronium results in increased autolysosome, in K562 Cells (PMID 31837377)
- sepantronium results in increased autophagy, in K562 Cells (PMID 31837377)
- sepantronium promotes the reaction [venetoclax results in increased cell death], in Blood, Cell Line, Tumor (PMID 25373508)
- sepantronium results in increased cell death, in Pluripotent Stem Cells (PMID 23918355)
- sepantronium results in increased cell death, in Embryonic Stem Cells (PMID 23918355)
- 3-methyladenine inhibits the reaction [sepantronium results in decreased cellular metabolic process], in K562 Cells (PMID 31837377)
- 3-methyladenine inhibits the reaction [sepantronium results in decreased cellular metabolic process], in Bone Marrow, Cell Line, Tumor (PMID 31837377)
- 4-(4-fluorophenyl)-2-(4-hydroxyphenyl)-5-(4-pyridyl)imidazole inhibits the reaction [sepantronium results in decreased cellular metabolic process], in K562 Cells (PMID 31837377)
- Acetylcysteine inhibits the reaction [sepantronium results in decreased cellular metabolic process], in K562 Cells (PMID 31837377)
- Arsenic Trioxide promotes the reaction [sepantronium results in decreased cellular metabolic process], in K562 Cells (PMID 32305283)
- Arsenic Trioxide promotes the reaction [sepantronium results in decreased cellular metabolic process], in Blood, Cell Line, Tumor (PMID 32305283)
- benzoylcarbonyl-aspartyl-glutamyl-valyl-aspartyl-fluoromethyl ketone inhibits the reaction [sepantronium promotes the reaction [venetoclax results in decreased cellular metabolic process]], in K562 Cells (PMID 31837377)
- benzoylcarbonyl-aspartyl-glutamyl-valyl-aspartyl-fluoromethyl ketone inhibits the reaction [sepantronium results in decreased cellular metabolic process], in K562 Cells (PMID 31837377)
- benzoylcarbonyl-aspartyl-glutamyl-valyl-aspartyl-fluoromethyl ketone inhibits the reaction [venetoclax promotes the reaction [sepantronium results in decreased cellular metabolic process]], in K562 Cells (PMID 31837377)
- benzyloxycarbonylvalyl-alanyl-aspartyl fluoromethyl ketone inhibits the reaction [sepantronium promotes the reaction [venetoclax results in decreased cellular metabolic process]], in K562 Cells (PMID 31837377)
- benzyloxycarbonylvalyl-alanyl-aspartyl fluoromethyl ketone inhibits the reaction [sepantronium results in decreased cellular metabolic process], in K562 Cells (PMID 31837377)
- benzyloxycarbonylvalyl-alanyl-aspartyl fluoromethyl ketone inhibits the reaction [venetoclax promotes the reaction [sepantronium results in decreased cellular metabolic process]], in K562 Cells (PMID 31837377)
- BIRC5 protein inhibits the reaction [sepantronium promotes the reaction [venetoclax results in decreased cellular metabolic process]], in K562 Cells (PMID 31837377)
- BIRC5 protein inhibits the reaction [sepantronium results in decreased cellular metabolic process], in K562 Cells (PMID 31837377)
- BIRC5 protein inhibits the reaction [venetoclax promotes the reaction [sepantronium results in decreased cellular metabolic process]], in K562 Cells (PMID 31837377)
- Chloroquine inhibits the reaction [sepantronium results in decreased cellular metabolic process], in K562 Cells (PMID 31837377)
- ELAVL1 protein inhibits the reaction [sepantronium results in decreased cellular metabolic process], in K562 Cells (PMID 31837377)
- ELAVL1 protein inhibits the reaction [sepantronium results in decreased cellular metabolic process], in Bone Marrow, Cell Line, Tumor (PMID 31837377)
- IGF2BP1 protein affects the reaction [sepantronium results in decreased cellular metabolic process], in Neurons, Cell Line, Tumor (PMID 37246217)
- MCL1 protein inhibits the reaction [sepantronium promotes the reaction [venetoclax results in decreased cellular metabolic process]], in K562 Cells (PMID 31837377)
- MCL1 protein inhibits the reaction [sepantronium results in decreased cellular metabolic process], in K562 Cells (PMID 31837377)
- MCL1 protein inhibits the reaction [venetoclax promotes the reaction [sepantronium results in decreased cellular metabolic process]], in K562 Cells (PMID 31837377)
- sepantronium promotes the reaction [Arsenic Trioxide results in decreased cellular metabolic process], in K562 Cells (PMID 32305283)
- sepantronium promotes the reaction [Arsenic Trioxide results in decreased cellular metabolic process], in Blood, Cell Line, Tumor (PMID 32305283)
- sepantronium promotes the reaction [Disulfiram results in decreased cellular metabolic process], in MCF-7 Cells (PMID 34182011)
- sepantronium promotes the reaction [venetoclax results in decreased cellular metabolic process], in K562 Cells (PMID 31837377)
- sepantronium results in decreased cellular metabolic process, in K562 Cells (PMID 31837377)
- sepantronium results in decreased cellular metabolic process, in Bone Marrow, Cell Line, Tumor (PMID 31837377)
- sepantronium results in decreased cellular metabolic process, in Neurons, Cell Line, Tumor (PMID 37246217)
- venetoclax promotes the reaction [sepantronium results in decreased cellular metabolic process], in K562 Cells (PMID 31837377)
- EGF protein inhibits the reaction [sepantronium results in decreased histone H3-K9 methylation], in Lung, Cell Line, Tumor (PMID 28787001)
- sepantronium results in decreased histone H3-K9 methylation, in Lung, Cell Line, Tumor (PMID 28787001)
- 3-methyladenine inhibits the reaction [sepantronium results in increased mitochondrial depolarization], in K562 Cells, Mitochondria (PMID 31837377)
- 4-(4-fluorophenyl)-2-(4-hydroxyphenyl)-5-(4-pyridyl)imidazole inhibits the reaction [sepantronium results in increased mitochondrial depolarization], in K562 Cells, Mitochondria (PMID 31837377)
- Acetylcysteine inhibits the reaction [sepantronium results in increased mitochondrial depolarization], in K562 Cells, Mitochondria (PMID 31837377)
- BIRC5 protein inhibits the reaction [sepantronium promotes the reaction [venetoclax results in increased mitochondrial depolarization]], in K562 Cells, Mitochondria (PMID 31837377)
- BIRC5 protein inhibits the reaction [sepantronium results in increased mitochondrial depolarization], in K562 Cells, Mitochondria (PMID 31837377)
- MCL1 protein inhibits the reaction [sepantronium promotes the reaction [venetoclax results in increased mitochondrial depolarization]], in K562 Cells, Mitochondria (PMID 31837377)
- MCL1 protein inhibits the reaction [sepantronium results in increased mitochondrial depolarization], in K562 Cells, Mitochondria (PMID 31837377)
- sepantronium promotes the reaction [venetoclax results in increased mitochondrial depolarization], in K562 Cells, Mitochondria (PMID 31837377)
- sepantronium results in increased mitochondrial depolarization, in K562 Cells, Mitochondria (PMID 31837377)
- Acetylcysteine inhibits the reaction [sepantronium results in increased reactive oxygen species biosynthetic process], in K562 Cells (PMID 31837377)
- sepantronium results in increased reactive oxygen species biosynthetic process, in K562 Cells (PMID 31837377)
- Arsenic Trioxide promotes the reaction [sepantronium affects regulation of mitochondrial membrane potential], in K562 Cells, Mitochondria (PMID 32305283)
- sepantronium affects regulation of mitochondrial membrane potential, in K562 Cells, Mitochondria (PMID 32305283)
- sepantronium promotes the reaction [Arsenic Trioxide affects regulation of mitochondrial membrane potential], in K562 Cells, Mitochondria (PMID 32305283)
